KCNK3: innate immunity interactions
Curated in InnateDB. Organism: Homo sapiens.

- KCNK3 interacts with EGR1 (physical association; KCNK3 dna). chromatin immunoprecipitation assay, prostate cancer cell line, PMID 19032775